Variant: RSPO4 mutation
KEGG variant 343637v1, Homo sapiens
Type: Loss of function
Gene: RSPO4  R-spondin 4

## Variations
* mutations; OmimVar: 610573

## Networks
* WNT signaling (nt06505)

## Diseases
* Nonsyndromic congenital nail disorder (H01307)

## References
* MacDonald BT et al. Wnt/beta-catenin signaling: components, mechanisms, and diseases. Dev Cell 17:9-26 (2009) doi:10.1016/j.devcel.2009.06.016
